MNXR118738: tRNA(Phe) (4-demethylwyosine(37)-C(7)) aminocarboxypropyltransferase

Reaction: 7-[(3S)-3-amino-3-carboxypropyl]-4-demethylwyosine37 in tRNAPhe (MNXM1100981) + S-methyl-5'-thioadenosine (MNXM1101977) + H(+) (MNXM1) = 4-demethylwyosine37 in tRNAPhe (MNXM1101032) + S-adenosyl-L-methionine (MNXM1363767)
Mass and charge balanced.
Compounds:
- 7-[(3S)-3-amino-3-carboxypropyl]-4-demethylwyosine37 in tRNAPhe (MNXM1100981; metacycM:yW-86), C17H20N6O13P2*2, charge -2, SMILES [*]OP(=O)([O-])OC[C@H]1O[C@@H](N2C=NC3=C2NC2=NC(C)=C(CC[C@H]([NH3+])C(=O)[O-])N2C3=O)[C@H](O)[C@@H]1OP(=O)([O-])O[*]
- S-methyl-5'-thioadenosine (MNXM1101977; chebi:17509), C11H15N5O3S, charge 0, SMILES CSC[C@H]1O[C@@H](N2C=NC3=C2N=CN=C3N)[C@H](O)[C@@H]1O
- H(+) (MNXM1; mnx:PROTON), H, charge 1, SMILES [H+]
- 4-demethylwyosine37 in tRNAPhe (MNXM1101032; metacycM:tRNAPhe-Containing-4-demethylwyosine-37), C13H13N5O11P2*2, charge -2, SMILES [*]OP(=O)([O-])OC[C@H]1O[C@@H](N2C=NC3=C2NC2=NC(C)=CN2C3=O)[C@H](O)[C@@H]1OP(=O)([O-])O[*]
- S-adenosyl-L-methionine (MNXM1363767; chebi:59789), C15H23N6O5S, charge 1, SMILES C[S+](CC[C@H]([NH3+])C(=O)[O-])C[C@H]1O[C@@H](N2C=NC3=C2N=CN=C3N)[C@H](O)[C@@H]1O
EC numbers: 2.5.1.114 (tRNA(Phe) (4-demethylwyosine(37)-C(7)) aminocarboxypropyltransferase)

The same reaction in each source database:
- MetaCyc RXN-14518: S-adenosyl-L-methionine + 4-demethylwyosine37 in tRNAPhe => S-methyl-5'-thioadenosine + 7-[(3S)-3-amino-3-carboxypropyl]-4-demethylwyosine37 in tRNAPhe + H+
- ModelSEED rxn41369: S-Adenosyl-L-methionine + tRNAPhe-Containing-4-demethylwyosine-37 = H+ + 5-Methylthioadenosine + yW-86
